MNXR102495: Erythronate 4-phosphate (4per) dehydrogenase

Reaction: NADH + (R)-3-hydroxy-2-oxo-4-phosphooxybutanoate + H(+) = 4-phospho-D-erythronate + NAD(+)
Mass and charge balanced.
Compounds:
- NADH (MNXM10; chebi:57945), C21H27N7O14P2, charge -2, SMILES NC(=O)C1=CN([C@@H]2O[C@H](COP(=O)([O-])OP(=O)([O-])OC[C@H]3O[C@@H](N4C=NC5=C4N=CN=C5N)[C@H](O)[C@@H]3O)[C@@H](O)[C@H]2O)C=CC1
- (R)-3-hydroxy-2-oxo-4-phosphooxybutanoate (MNXM1514; chebi:58538), C4H4O8P, charge -3, SMILES O=C([O-])C(=O)[C@H](O)COP(=O)([O-])[O-]
- H(+) (MNXM1; mnx:PROTON), H, charge 1, SMILES [H+]
- 4-phospho-D-erythronate (MNXM1407; chebi:58766), C4H6O8P, charge -3, SMILES O=C([O-])[C@H](O)[C@H](O)COP(=O)([O-])[O-]
- NAD(+) (MNXM8; chebi:57540), C21H26N7O14P2, charge -1, SMILES NC(=O)C1=CC=C[N+]([C@@H]2O[C@H](COP(=O)([O-])OP(=O)([O-])OC[C@H]3O[C@@H](N4C=NC5=C4N=CN=C5N)[C@H](O)[C@@H]3O)[C@@H](O)[C@H]2O)=C1
EC numbers: 1.1.1.290 (4-phosphoerythronate dehydrogenase)

The same reaction in each source database:
- BiGG PERD (Erythronate 4-phosphate (4per) dehydrogenase): H+ + Nicotinamide adenine dinucleotide - reduced + 2-Oxo-3-hydroxy-4-phosphobutanoate = 4-Phospho-D-erythronate + Nicotinamide adenine dinucleotide
- KEGG R04210 (4-phospho-D-erythronate:NAD+ 2-oxidoreductase): 4-Phospho-D-erythronate + NAD+ <=> 2-Oxo-3-hydroxy-4-phosphobutanoate + NADH + H+
- MetaCyc ERYTHRON4PDEHYDROG-RXN: 4-phospho-D-erythronate + NAD+ => H+ + (3R)-3-hydroxy-2-oxo-4 phosphooxybutanoate + NADH
- Rhea 18829: 4-phospho-D-erythronate + NAD(+) = (R)-3-hydroxy-2-oxo-4-phosphooxybutanoate + NADH + H(+)
- ModelSEED rxn02939 (4-phospho-D-erythronate:NAD+ 2-oxidoreductase; 4-O-phosphoerythronate dehydrogenase; 4-phosphoerythronate dehydrogenase; Erythronate 4-phosphate (4per) dehydrogenase; PdxB; PdxB 4PE dehydrogenase; R04210; erythronate-4-phosphate dehydrogenase): NAD + 4-Phosphoerythronate = NADH + H+ + 2-Oxo-3-hydroxy-4-phosphobutanoate
- VMH PERD: Nicotinamide adenine dinucleotide + 4-Phospho-D-erythronate => h + Nicotinamide adenine dinucleotide - reduced + 2-Oxo-3-hydroxy-4-phosphobutanoate
